Pathway figure: Microbial-Derived Tryptophan Metabolites and Their Role in Neurological Disease: Anthranilic Acid and Anthranilic Acid Derivatives
Paper: Microbial-Derived Tryptophan Metabolites and Their Role in Neurological Disease: Anthranilic Acid and Anthranilic Acid Derivatives. Claire Shaw, et al. Microorganisms. 2023 Jul;11(7):1825. PMC10384668, F2

Caption: The three major routes of tryptophan after ingestion, metabolism, and absorption in the human gut. Tryptophan can be absorbed into the blood stream and metabolized via the kynurenine pathway in the liver or via the serotonin or kynurenine pathway in the brain. Within the gut, tryptophan can also be funneled towards the kynurenine, indole, or serotonin pathway. These three metabolic pathways contain neuroactive metabolites that affect host physiology and neurology. Fading lines represent metabolism to a primary compound, dotted lines represent metabolism to secondary or downstream metabolites, green text ovals represent positive effects, red ovals represent negative effects, and orange ovals represent neutral outcomes.
